MNXR193547: reaction in the MetaNetX namespace

Reaction: GDP + alpha-D-Man-(1->2)-alpha-D-Man-(1->2)-beta-D-Man-(1->3)-alpha-D-GalNAc-diphospho-ditrans,octacis-undecaprenol + H(+) = GDP-alpha-D-mannose + alpha-D-Man-(1->2)-beta-D-Man-(1->3)-alpha-D-GalNAc-PP-Und
Mass and charge balanced.
Compounds:
- GDP (MNXM1103285; chebi:58189), C10H12N5O11P2, charge -3, SMILES NC1=NC2=C(N=CN2[C@@H]2O[C@H](COP(=O)([O-])OP(=O)([O-])[O-])[C@@H](O)[C@H]2O)C(=O)N1
- alpha-D-Man-(1->2)-alpha-D-Man-(1->2)-beta-D-Man-(1->3)-alpha-D-GalNAc-diphospho-ditrans,octacis-undecaprenol (MNXM1132617; metacycM:CPD-23888), C81H133NO27P2, charge -2, SMILES CC(=O)N[C@H]1[C@@H](OP(=O)([O-])OP(=O)([O-])OC/C=C(/C)CC/C=C(/C)CC/C=C(/C)CC/C=C(/C)CC/C=C(/C)CC/C=C(/C)CC/C=C(/C)CC/C=C(/C)CC/C=C(\C)CC/C=C(\C)CCC=C(C)C)O[C@H](CO)[C@H](O)[C@@H]1O[C@@H]1O[C@H](CO)[C@@H](O)[C@H](O)[C@@H]1O[C@H]1O[C@H](CO)[C@@H](O)[C@H](O)[C@@H]1O[C@H]1O[C@H](CO)[C@@H](O)[C@H](O)[C@@H]1O
- H(+) (MNXM1; mnx:PROTON), H, charge 1, SMILES [H+]
- GDP-alpha-D-mannose (MNXM1104188; chebi:57527), C16H23N5O16P2, charge -2, SMILES NC1=NC2=C(N=CN2[C@@H]2O[C@H](COP(=O)([O-])OP(=O)([O-])O[C@H]3O[C@H](CO)[C@@H](O)[C@H](O)[C@@H]3O)[C@@H](O)[C@H]2O)C(=O)N1
- alpha-D-Man-(1->2)-beta-D-Man-(1->3)-alpha-D-GalNAc-PP-Und (MNXM1132616; metacycM:CPD-23887), C75H123NO22P2, charge -2, SMILES CC(=O)N[C@H]1[C@@H](OP(=O)([O-])OP(=O)([O-])OC/C=C(/C)CC/C=C(/C)CC/C=C(/C)CC/C=C(/C)CC/C=C(/C)CC/C=C(/C)CC/C=C(/C)CC/C=C(/C)CC/C=C(\C)CC/C=C(\C)CCC=C(C)C)O[C@H](CO)[C@H](O)[C@@H]1O[C@@H]1O[C@H](CO)[C@@H](O)[C@H](O)[C@@H]1O[C@H]1O[C@H](CO)[C@@H](O)[C@H](O)[C@@H]1O
EC numbers: 2.4.1

The same reaction in each source database:
- MetaCyc RXN-21938: GDP-alpha-D-mannose + alpha-D-Man-(1->2)-beta-D-Man-(1->3)-alpha-D-GalNAc-PP-Und => GDP + alpha-D-Man-(1->2)-alpha-D-Man-(1->2)-beta-D-Man-(1->3)-alpha-D-GalNAc-diphospho-ditrans,octacis-undecaprenol + H+
